Organism: Arabidopsis thaliana
Source: PlantGSEA

Genes (19):
PLDP1, PHT1;9, PHO1, SUC2, PHT1;3, PHT1;4, CAX11, PHT1;8, SQD1, PHT1;2, PS2, PHT2;1, NPC5, SIZ1, PHO2, IPK1, RNS1, PHT1;5, SPX3

Down-regulated expression of (KO/WT) Pi-starvation responsive genes in 35S:WRKY6-9 plants and the wrky6 1 mutants (Table S2 PubmedID:19934380)

Gene set: CHEN_KO/WT_35S-WRKY6-9-PLANT_WRKY6-1MUTANT_DN
Arabidopsis thaliana WRKY family comprises 74 members and some of them are involved in plant responses to biotic and abiotic stresses. This study demonstrated that WRKY6 is involved in Arabidopsis responses to low-Pi stress through regulating PHOSPHatE1 (PHO1) expression. WRKY6 overexpression lines, similar to the pho1 mutant, were more sensitive to low Pi stress and had lower Pi contents in shoots compared with wild-type seedlings and the wrky6-1 mutant. Immunoprecipitation assays demonstrated that WRKY6 can bind to two W-boxes of the PHO1 promoter. RNA gel blot and ¦Â-glucuronidase activity assays showed that PHO1 expression was repressed in WRKY6-overexpressing lines and enhanced in the wrky6-1 mutant. Low Pi treatment reduced WRKY6 binding to the PHO1 promoter, which indicates that PHO1 regulation by WRKY6 is Pi dependent and that low Pi treatment may release inhibition of PHO1 expression. Protein gel blot analysis showed that the decrease in WRKY6 protein induced by low Pi treatment was inhibited by a 26S proteosome inhibitor, MG132, suggesting that low Pi¨Cinduced release of PHO1 repression may result from 26S proteosome¨Cmediated proteolysis. In addition, WRKY42 also showed binding to W-boxes of the PHO1 promoter and repressed PHO1 expression. Our results demonstrate that WRKY6 and WRKY42 are involved in Arabidopsis responses to low Pi stress by regulation of PHO1 expression.
Authors: Liming Lai and Xijin Ge
Collection: Literature
